SNORD116-26 (Homo sapiens): relations recorded in Comparative Toxicogenomics Database

SNORD116-26 is affected by benzo[a]pyrene [PMID 27901495].